# Glutamine--tRNA ligase (gene QARS, UniProt P47897, HMDBP00580, locus 3p21.31); also called GlnRS, Glutamine--tRNA ligase, Glutaminyl-tRNA synthetase

Organism: Homo sapiens
Type: enzyme
EC: 6.1.1.18
Location: Cytoplasm
General function: Involved in nucleotide binding
Domains: tRNA-synt_1c (PF00749), tRNA-synt_1c_C (PF03950), tRNA_synt_1c_R1 (PF04558), tRNA_synt_1c_R2 (PF04557)

## Reactions
Adenosine triphosphate + Glutamine + tRNA(Gln) = Adenosine monophosphate + Pyrophosphate + L-glutaminyl-tRNA(Gln) (experimental data)
reaction R03652 (experimental data)

## Pathways
2-Hydroxyglutric Aciduria (D And L Form) (SMP00136); 4-Hydroxybutyric Aciduria/Succinic Semialdehyde Dehydrogenase Deficiency (SMP00243); Aminoacyl-tRNA biosynthesis (map00970); Glutamate Metabolism (SMP00072); Homocarnosinosis (SMP00385); Hyperinsulinism-Hyperammonemia Syndrome (SMP00339); Succinic semialdehyde dehydrogenase deficiency (SMP00567)

## Associated metabolites
L-Glutamine (PMID 17049867, 16154153, 17028132, 16734422); Adenosine monophosphate; Pyrophosphate; Adenosine triphosphate; Phosphate

## Gene Ontology
Biological process: tRNA aminoacylation for protein translation; glutaminyl-tRNA aminoacylation
Cellular component: cytosol; mitochondrial matrix
Component: cell part; intracellular part; cytoplasm
Function: binding; nucleotide binding; catalytic activity; nucleoside binding; purine nucleoside binding; adenyl nucleotide binding; adenyl ribonucleotide binding; atp binding; ligase activity; ligase activity, forming carbon-oxygen bonds; ligase activity, forming aminoacyl-trna and related compounds; aminoacyl-trna ligase activity; glutamine-trna ligase activity
Molecular function: ATP binding; glutamine-tRNA ligase activity
Process: metabolic process; biosynthetic process; macromolecule metabolic process; cellular macromolecule metabolic process; rna metabolic process; ncrna metabolic process; trna metabolic process; trna aminoacylation; trna aminoacylation for protein translation; macromolecule biosynthetic process; cellular macromolecule biosynthetic process; translation; glutaminyl-trna aminoacylation

## References
PMID 15489334, PMID 15592455, PMID 19608861, PMID 18669648, PMID 19413330, PMID 18083107, PMID 8078941